Automatic matches of the figure's words to Homo sapiens gene names (unchecked): TLR4, RHOA, CD14, EGR1, CTNNA1, SRF, MIR143, MIR145
Automatic matches of the figure's words to Mus musculus gene names (unchecked): Tlr4, Rhoa, Cd14, Egr1, Ctnna1, Srf, Mir143, Diaph1

Caption: The serum response factor pathway in myelopoiesis and myelodysplasia with 5q abnormality. DIAPH1, CTNNA1, EGR1, miR143, and miR145 are localized on chromosome 5q and are either upstream or downstream of SRF. RhoA signaling and mDIA can be stimulated with lenalidomide or IMMs, respectively. Loss of mDIA leads to aberrant CD14/TLR4 signaling, whereas loss of SRF leads to aberrant CD11b regulation and loss of migration. CTNNA1, α-catenin; DIAPH1, Diaphanous 1; EGR1, early growth response gene 1; IMM, intramimic; mDIA, mammalian Diaphanous; MRTF, myocardin-related transcription factor; SRF, serum response factor; TLR, toll-like receptor.
Paper: The regulatory role of serum response factor pathway in neutrophil inflammatory response. Ashley Taylor, et al. Curr Opin Hematol. ;22(1):67-73. PMC4374983, F2
Pathway figure: Serum response factor pathway in myelopoiesis and myelodysplasia with 5q abnormality
